A compound

[Properties]
Formula: C21H32O5
Exact mass: 364.2250
Mol weight: 364.47

[Reactions]
this compound + NAD+ <=> 17alpha,21-Dihydroxy-5beta-pregnane-3,11,20-trione + NADH + H+ (R04829, EC 1.1.1.50)
this compound + NADP+ <=> 17alpha,21-Dihydroxy-5beta-pregnane-3,11,20-trione + NADPH + H+ (R04830, EC 1.1.1.50)
Cortolone + NAD+ <=> this compound + NADH + H+ (R04831, EC 1.1.1.53)

[Pathways]
Steroid hormone biosynthesis (map00140)
Metabolic pathways (map01100)

[Classification]
Compounds with biological roles > Hormones and transmitters > Steroid hormones > Glucocorticoids
Lipids > ST  Sterol lipids > ST02 Steroids > ST0203 C21 steroids (gluco/mineralocorticoids, progestogins) and derivatives

Name of this compound: Tetrahydrocortisone
KEGG compound C05470
Also called: Urocortisone

[Cross-references]
CAS: 53-05-4
PubChem: 7830
ChEBI: 9901
LIPIDMAPS: LMST02030098
NIKKAJI: J4.138F
